Organism: Homo sapiens
Source: DisGeNet, disease

Members (4):
- ADAMTS13, F3, TFPI, THBD

Category: Purpura, Thrombotic Thrombocytopenic